Hr (MGI:MGI:96223)
GO-CAM causal activity model. Organism: Mus musculus.

Annotated activities:
- Hr acts causally upstream of or within negative regulation of DNA-templated transcription [direct assay: PMID 11641275]
- Hr has protein binding; input Thra [physical interaction: PMID 11641275]
- Hr has protein binding; input Hdac1 [physical interaction: PMID 11641275]
- Hr has protein binding; input Hdac3 [physical interaction: PMID 11641275]
- Hr has protein binding; input Hdac5 [physical interaction: PMID 11641275]
- Hr has transcription corepressor activity [direct assay: PMID 11641275]
Other statements:
- Hr (located in nuclear body) [direct assay: PMID 11641275]